An enzyme

## Reactions in KEGG
* Acceptor + NADH + H+ <=> Reduced acceptor + NAD+ (R00281)

This enzyme is Deleted entry.
EC 1.6.99.3
Class: Oxidoreductases > Acting on NADH or NADPH > With unknown physiological acceptors

## Comment
* Deleted entry: NADH dehydrogenase. The activity is covered by EC 7.1.1.2, NADH:ubiquinone reductase (H+-translocating)

## History
* EC 1.6.99.3 created 1961 as EC 1.6.2.1, transferred 1965 to EC 1.6.99.3, modified 2018, deleted 2020
